EC 2.1.2.1: glycine hydroxymethyltransferase (BRENDA) (part 8 of 11)
Reaction: 5,10-methylenetetrahydrofolate + glycine + H2O = tetrahydrofolate + L-serine

Protein in Bacillus subtilis: studied in [Bhatt 2004, Bhatt 2008, Bhatt 2010, Florio 2011]
Reaction and mechanism in Bacillus subtilis: 5,10-methylenetetrahydrofolate + glycine + H2O = tetrahydrofolate + L-serine (general mechanism of pyridoxal 5'-phosphate-catalyzed aldolic cleavage, racemisation, and transamination reactions, and catalytic mechanism of the transaldimination reaction involving Tyr55, His228, and Arg235, overview. Tyr55 is contributed by the symmetry-related monomer, with respect to the pyridoxal 5'-phosphate-binding subunit, and functions as the general acid-base catalyst in this proton transfer) [Florio 2011]
Natural substrates and products in Bacillus subtilis: L-serine + tetrahydrofolate -> glycine + 5,10-methylenetetrahydrofolate + H2O [Bhatt 2008]; L-serine + tetrahydropteroylglutamate <=> glycine + 5,10-methylene-tetrahydropteroylglutamate + H2O [Florio 2011]; SHMT also catalyzes the hydrolysis of 5,10-methenyl-tetrahydropteroylglutamate to 5-formyl-tetrahydropteroylglutamate [Florio 2011]
Substrates and products in Bacillus subtilis: broad substrate and reaction specificity [Florio 2011]
Cofactors in Bacillus subtilis: pyridoxal 5'-phosphate [Bhatt 2008]; pyridoxal 5'-phosphate (dependent on) [Florio 2011]
Function in Bacillus subtilis: evolution (serine hydroxymethyltransferase is a ubiquitous representative of the family of fold type I pyridoxal 5'-phosphate-dependent enzymes, structural determinants, overview) [Florio 2011]; metabolism (the reaction catalyzed by this enzyme, the reversible transfer of the Cbeta of serine to tetrahydropteroylglutamate, represents a link between amino acid and folates metabolism and operates as a major source of one-carbon units for several essential biosynthetic processes) [Florio 2011]; physiological function (the reaction catalyzed by this enzyme, the reversible transfer of the Cbeta of serine to tetrahydropteroylglutamate, represents a link between amino acid and folates metabolism and operates as a major source of one-carbon units for several essential biosynthetic processes, e.g. as a primary source of the one carbon units required for the synthesis of thymidylate, purines, and methionine. SHMT also catalyzes the hydrolysis of 5,10-methenyl-tetrahydropteroylglutamate to 5-formyl-tetrahydropteroylglutamate, which serves as a storage form of reduced folates and one-carbon groups in cells in a dormant stage) [Florio 2011]
Variants in Bacillus subtilis: construction of chimeric enzymes by swapping the structural domains between the bsSHMT from Bacillus subtilis and the bstSHMT frok Bacillus stearothermophilus and generation of the two chimeric proteins bsbstc and bstbsc. The chimeras have secondary structure, tyrosine and pyridoxal 5'-phosphate microenvironment similar to that of the wild-type proteins. The chimeras show enzymatic activity slightly higher than that of the wild-type proteins.Unlike the wild-type enzyme bsSHMT, which undergoes dissociation of native dimer into monomers at low guanidinium chloride concentrations, resulting in a non-cooperative unfolding of the enzyme, its chimera bsbstc, having the C-terminal domain of bstSHMT is resistant to low guanidinium chloride concentration and shows a guanidinium-chloride-induced cooperative unfolding from native dimer to unfolded monomer. The wild-type dimeric bstSHMT is resistant to low guanidinium chloride concentrations and shows a guanidinium chloride-induced cooperative unfolding, whereas its chimera bstbsc, having the C-terminal domain of bsSHMT, shows dissociation of native dimer into monomer at low guanidinium chloride concentrations and a guanidinium-induced non-cooperative unfolding [Bhatt 2004]; generation of a chimera from Bacillus stearothermophilus and Bacillus subtilis SHMTs by domain swapping, quarternary structure analysis, overview [Bhatt 2010]
Subunits in Bacillus subtilis: dimer [Bhatt 2004, Florio 2011]; dimer (native SHMT) [Bhatt 2008]; dimer (homology modeling and comparison to SHMT from Bacillus stearothermophilus, using the crystal structure, PDB ID 1KKJ, overview) [Bhatt 2010]; the folding mechanism of SHMT is divided in two phases and terminates with pyridoxal 5'-phosphate binding. In the first one, the large and small domains rapidly assume their native state, forming a folding intermediate that is not able to bind pyridoxal 5'-phosphate. In the second, slower phase, the enzyme folds into the native structure, acquiring the capability to bind the cofactor. Importance of the third hydrophobic cluster, highly conserved in typr I fold enzymes, as key structural determinant of the assembly of eSHMT active site and overall native fold. This cluster plays a fundamental role in the transition from the first to the second phase of SHMT folding process [Florio 2011]
Molecular weight in Bacillus subtilis: 25000 Da (refolded pyridoxal-5'-phosphate-binding domain of SHMT, gel filtration) [Bhatt 2008]
pH stability in Bacillus subtilis: recombinant wild-type bsSHMT and chimeric mutant enzyme are significantly higher susceptible to proteolysis into smaller protein fragments at pH 11 as compared to neutral pH [Bhatt 2010]
Thermal stability in Bacillus subtilis: 30-65 °C (a broad sigmoidal transition between 30°C and 65°C having an apparent Tm of about 48°C is observed for the native dimeric SHMT molecule, SHMT is a noncooperative molecule which starts losing the structure from very low temperature (30°C) and loses most of ist secondary structure at relatively high temperature) [Bhatt 2008]
Stability in Bacillus subtilis: unlike the wild-type enzyme bsSHMT, which undergoes dissociation of native dimer into monomers at low guanidinium chloride concentrations, resulting in a non-cooperative unfolding of the enzyme, its chimera bsbstc, having the C-terminal domain of bstSHMT is resistant to low guanidinium chloride concentration and shows a guanidinium-chloride-induced cooperative unfolding from native dimer to unfolded monomer. The wild-type dimeric bstSHMT is resistant to low guanidinium chloride concentrations and shows a guanidinium chloride-induced cooperative unfolding, whereas its chimera bstbsc, having the C-terminal domain of bsSHMT, shows dissociation of native dimer into monomer at low guanidinium chloride concentrations and a guanidinium-induced non-cooperative unfolding. The C-terminal domain of dimeric SHMT plays a vital role in stabilization of the oligomeric structure of the native enzyme hence modulating its unfolding pathway [Bhatt 2004]; bsSHMT has six unconserved lysine residues in C-terminal domain which render it more resistant to alkaline denaturation. Chemical modification of lysine side chains results in stabilization of monomers [Bhatt 2010]
Cloning in Bacillus subtilis: expressed in Escherichia coli BL21(DE3) cells [Bhatt 2008]; expression of wild-type and chimeric mutant in Escherichia coli strain BL21 (DE3) [Bhatt 2010]
Purification in Bacillus subtilis: chimeric enzymes [Bhatt 2004]; the pyridoxal-5'-phosphate-binding domain of SHMT is purified from inclusion bodies by rapid mixing followed by MonoQ column chromatography [Bhatt 2008]
Renaturation in Bacillus subtilis: 5 ml of supernatant containing the solubilized domain is added drop by drop to 100 ml of stirring potassium phosphate buffer (50 mM, pH 7.4 containing 1 mM EDTA, 2 mM beta-mercaptoethanol, 0.1 mM pyridoxal 5'-phosphate, and 0.1 M NaCl) [Bhatt 2008]
Names used in Bacillus subtilis: bsSHMT [Bhatt 2004]; serine hydroxymethyltransferase [Bhatt 2008, Bhatt 2010, Florio 2011]; SHMT [Bhatt 2008, Bhatt 2010, Florio 2011]

Protein in Pseudoxanthomonas taiwanensis: A0A921P1D6 [Maruf 2023]
Natural substrates and products in Pseudoxanthomonas taiwanensis: tetrahydrofolate + L-serine <=> 5,10-methylenetetrahydrofolate + glycine + H2O [Maruf 2023]
Substrates and products in Pseudoxanthomonas taiwanensis: 5,10-methylenetetrahydrofolate + glycine + H2O <=> tetrahydrofolate + L-serine [Maruf 2023]; the enzyme also can synthesize L-threoning from glycine and acetaldehyde as well as phenylserine from glycine and benzaldehyde, both in a tetrahydrofolate-independent reaction, kinetics, cf. EC 4.1.2.48 [Maruf 2023]; tetrahydrofolate + L-serine <=> 5,10-methylenetetrahydrofolate + glycine + H2O (L-serine is the best substrate) [Maruf 2023]
Cofactors in Pseudoxanthomonas taiwanensis: 5,10-methylenetetrahydrofolate [Maruf 2023]; pyridoxal 5'-phosphate (the residues for PLP binding, such as G98, S99, D200, H203, G268, and R368, formed hydrogen interaction with the ligand (PLG), binding structure analysis) [Maruf 2023]; tetrahydrofolate [Maruf 2023]
Activators (+) in Pseudoxanthomonas taiwanensis: beta-mercaptoethanol [Maruf 2023]
Inhibitors (-) in Pseudoxanthomonas taiwanensis: Co2+ [Maruf 2023]; Cu2+ [Maruf 2023]; DMSO [Maruf 2023]; EDTA [Maruf 2023]; Mg2+ [Maruf 2023]; Mn2+ [Maruf 2023]; Ni2+ [Maruf 2023]
Function in Pseudoxanthomonas taiwanensis: ITBSHMT_1 has 5 additional residues VSRQG on loop near PLP-binding site as structural feature which distinguish this enzyme with other characterized SHMTs. Docking and binding analysis using tetrahydrofolate (THF), 5-formyl-tetrahydrofolate/5-formyltetrahydropteroylglutamate (FFO), and pyridoxal 5'-phosphate-glycine (PLG), overview [Maruf 2023]; physiological function (ITBSHMT_1 is able to synthesize various beta-hydroxy amino acids such as serine, threonine, and phenylserine) [Maruf 2023]
Variants in Pseudoxanthomonas taiwanensis: in silico mutation of a conserved tyrosine residue that has role as FFO and PLG-binding and deletion of the unique fragment VSRQG of ITBSHMT_1 can change intramolecular interactions and/or cofactor binding affinity [Maruf 2023]; Y64A (site-directed mutagenesis) [Maruf 2023]; Y64A/Y65F (site-directed mutagenesis) [Maruf 2023]; Y65F (site-directed mutagenesis) [Maruf 2023]
Cloning in Pseudoxanthomonas taiwanensis: gene glyA, cloning of ITBSHMT_1 (ITB serine hydroxylmethyltransferase clone number 1), phylogenetic analysis, recombinant expression of soluble His-tagged enzyme in Escherichia coli strain Rosetta 2(DE3) [Maruf 2023]
Purification in Pseudoxanthomonas taiwanensis: recombinant soluble His-tagged enzyme from Escherichia coli strain Rosetta 2(DE3) by nickel affinity chromatography [Maruf 2023]
Names used in Pseudoxanthomonas taiwanensis: GlyA [Maruf 2023]; ITB serine hydroxylmethyltransferase [Maruf 2023]; ITBSHMT_1 [Maruf 2023]; serine hydroxymethyltransferase [Maruf 2023]; SHMT [Maruf 2023]

Protein in Cricetulus griseus: studied in [Schirch 1982, Ogawa 2000]
Reaction and mechanism in Cricetulus griseus: 5,10-methylenetetrahydrofolate + glycine + H2O = tetrahydrofolate + L-serine (mechanism) [Schirch 1982, Ogawa 2000]; 5,10-methylenetetrahydrofolate + glycine + H2O = tetrahydrofolate + L-serine (stereochemistry) [Schirch 1982]; 5,10-methylenetetrahydrofolate + glycine + H2O = tetrahydrofolate + L-serine (enzyme exhibits threonine aldolase activity (EC 4.1.2.5), but the two enzymes are distinct) [Ogawa 2000]
Natural substrates and products in Cricetulus griseus: L-serine + tetrahydrofolate -> glycine + 5,10-methylenetetrahydrofolate + H2O (may play important role in central nervous system) [Schirch 1982]; L-serine + tetrahydrofolate -> glycine + 5,10-methylenetetrahydrofolate + H2O [Ogawa 2000]
Substrates and products in Cricetulus griseus: alpha-methylserine + tetrahydrofolate -> D-alanine + 5,10-methylenetetrahydrofolate [Schirch 1982, Ogawa 2000]; L-serine + tetrahydrofolate -> glycine + 5,10-methylenetetrahydrofolate + H2O [Schirch 1982]; no: L-threonine [Schirch 1982]; no: D-serine [Schirch 1982]; enzyme transaminates D-alanine to pyruvate and pyridoxamine phosphate [Schirch 1982, Ogawa 2000]; review and comparison of enzyme activity, threonine aldolase and allothreonine aldolase activity from various sources [Ogawa 2000]
Cofactors in Cricetulus griseus: pyridoxal 5'-phosphate (requirement, 4 mol per mol enzyme) [Schirch 1982]; pyridoxal 5'-phosphate (mechanism, active-site structure) [Schirch 1982]; tetrahydrofolate (requirement with L-serine or L-2-methylserine as substrate) [Schirch 1982]; tetrahydrofolate (mechanism) [Schirch 1982]; pyridoxal 5'-phosphate [Ogawa 2000]
Inhibitors (-) in Cricetulus griseus: D-alanine [Schirch 1982]; D-beta-fluoroalanine [Schirch 1982]; D-cycloserine [Schirch 1982]; methyl methanethiosulfonate [Schirch 1982]; tetrahydrofolate derivatives [Schirch 1982]; 4-chloro-L-threonine [Ogawa 2000]
KM in Cricetulus griseus: pH-dependence of kinetic parameters [Schirch 1982]
Localisation in Cricetulus griseus: cytoplasm [Schirch 1982]; mitochondrion (matrix) [Schirch 1982]
Source tissue in Cricetulus griseus: ovary [Schirch 1982]
Subunits in Cricetulus griseus: homotetramer [Schirch 1982, Ogawa 2000]

Protein in Idiomarina loihiensis: studied in [Kumar 2018]
Natural substrates and products in Idiomarina loihiensis: 5,10-methylenetetrahydrofolate + glycine + H2O <=> tetrahydrofolate + L-serine [Kumar 2018]; tetrahydrofolate + L-serine <=> 5,10-methylenetetrahydrofolate + glycine + H2O [Kumar 2018]
Substrates and products in Idiomarina loihiensis: DL-phenylserine + ? -> benzaldehyde + ? [Kumar 2018]
Cofactors in Idiomarina loihiensis: pyridoxal 5'-phosphate [Kumar 2018]
KM in Idiomarina loihiensis: 0.27 mM for DL-phenylserine (wild type enzyme, at pH 7.0 and 37°C) [Kumar 2018]; 81.9 mM for DL-phenylserine (mutant enzyme G132P, at pH 7.0 and 37°C) [Kumar 2018]; 93.2 mM for DL-phenylserine (mutant enzyme H61G/G132P, at pH 7.0 and 37°C) [Kumar 2018]; 131.6 mM for DL-phenylserine (mutant enzyme H61G, at pH 7.0 and 37°C) [Kumar 2018]
kcat in Idiomarina loihiensis: 1.51 s-1 for DL-phenylserine (wild type enzyme, at pH 7.0 and 37°C) [Kumar 2018]; 2.34 s-1 for DL-phenylserine (mutant enzyme H61G, at pH 7.0 and 37°C) [Kumar 2018]; 3.67 s-1 for DL-phenylserine (mutant enzyme G132P, at pH 7.0 and 37°C) [Kumar 2018]; 6.89 s-1 for DL-phenylserine (mutant enzyme H61G/G132P, at pH 7.0 and 37°C) [Kumar 2018]
Variants in Idiomarina loihiensis: G132P (the mutant shows 301% activity compared to the wild type enzyme) [Kumar 2018]; H61G (the mutant shows 283% activity compared to the wild type enzyme) [Kumar 2018]; H61G/G132P (the mutant shows 356% activity compared to the wild type enzyme) [Kumar 2018]
Subunits in Idiomarina loihiensis: x * 45400, SDS-PAGE and calculated from amino acid sequence [Kumar 2018]
pH optimum in Idiomarina loihiensis: 7.5 [Kumar 2018]
pH range in Idiomarina loihiensis: 7-10 (about 20% activity at pH 6.5, about 85% activity at pH 7.0, about 95% activity at pH 8.0, about 75% activity at pH 9.0, about 45% activity at pH 10.0) [Kumar 2018]
Temperature optimum in Idiomarina loihiensis: 50 °C [Kumar 2018]
Temperature range in Idiomarina loihiensis: 35-60 °C (more than 45% activity between 35 and 60°C) [Kumar 2018]
Thermal stability in Idiomarina loihiensis: 45-65 °C (the wild type enzyme shows a rapid decrease (to less than 20%) in activity after 30 min at 55-65°C, and shows about 35% activity after 30 min at 45°C) [Kumar 2018]
Cloning in Idiomarina loihiensis: expressed in Escherichia coli BL21(DE3) cells [Kumar 2018]
Purification in Idiomarina loihiensis: glutathione-Sepharose resin column chromatography and Superdex S200 gel filtration [Kumar 2018]
Names used in Idiomarina loihiensis: GlyA [Kumar 2018]; serine hydroxymethyl transferase [Kumar 2018]; SHMT [Kumar 2018]

Protein in Methanosarcina barkeri: glyA (Q46A52) [Buchenau 2004, Lin 1998]
Substrates and products in Methanosarcina barkeri: (6S)-tetrahydrofolate + L-serine -> 5,10-methylenetetrahydrofolate + glycine + H2O (the enzyme also catalyzes the formation of methylene-tetrahydromethanopterin from tetrahydromethanopterin and L-serine, albeit with a catalytic efficiency which is less than 1% of that with (6S)-tetrahydrofolate as substrate. The catalytic efficiency with methylene-tetrahydrosarcinapterin as substrate is even lower) [Buchenau 2004]; the enzyme also catalyzes the tetrahydrofolate-independent retroaldol cleavage of L-allo-threonine and L-threonine to glycine and acetaldehyde [Buchenau 2004]; tetrahydrofolate + L-serine -> 5,10-methylenetetrahydrofolate + glycine + H2O [Lin 1998]
Cofactors in Methanosarcina barkeri: pyridoxal 5'-phosphate [Buchenau 2004]; pyridoxal 5'-phosphate (stimulates activity) [Lin 1998]
Inhibitors (-) in Methanosarcina barkeri: tetrahydrofolate (at concentrations above 0.015 mM, substrate inhibition is observed) [Buchenau 2004]
KM in Methanosarcina barkeri: 0.002 mM for (6S)-tetrahydrofolate (pH 7.2, 37°C) [Buchenau 2004]; 0.2 mM for L-serine (pH 7.2, 37°C) [Buchenau 2004]; 0.086 mM for tetrahydrofolate (pH and temperature not specified in the publication) [Lin 1998]; 0.29 mM for L-serine (pH and temperature not specified in the publication) [Lin 1998]
Specific activity in Methanosarcina barkeri: 0.5 µmol/min/mg (pH 7.2, 37°C, extract from Escherichia coli cells carrying the expression vector) [Buchenau 2004]; 4.3 µmol/min/mg (pH 7.2, 37°C, purified enzyme, recombinant) [Buchenau 2004]
Subunits in Methanosarcina barkeri: homodimer (2 * 43000, SDS-PAGE) [Buchenau 2004]; homodimer (2 * 45047, calculated from sequence) [Buchenau 2004]
Molecular weight in Methanosarcina barkeri: 43000 Da (2 * 43000, SDS-PAGE) [Buchenau 2004]; 45047 Da (2 * 45047, calculated from sequence) [Buchenau 2004]; 100000 Da (gel filtration) [Buchenau 2004]
pH optimum in Methanosarcina barkeri: 7.2 (assay at) [Buchenau 2004]
Temperature optimum in Methanosarcina barkeri: 37 °C (assay at) [Buchenau 2004]
Cloning in Methanosarcina barkeri: heterologously overproduced in Escherichia coli without a His6-tag [Buchenau 2004]
Names used in Methanosarcina barkeri: GlyA [Buchenau 2004]; serine hydroxymethyltransferase [Buchenau 2004]; serine:H4F hydroxymethyltransferase [Buchenau 2004]; serine:tetrahydrofolate hydroxymethyltransferase [Buchenau 2004]; SHMT [Lin 1998]

Protein in Bos taurus: studied in [Malthouse 1991, Schirch 1982]
Reaction and mechanism in Bos taurus: 5,10-methylenetetrahydrofolate + glycine + H2O = tetrahydrofolate + L-serine (mechanism) [Malthouse 1991, Schirch 1982]; 5,10-methylenetetrahydrofolate + glycine + H2O = tetrahydrofolate + L-serine (stereochemistry) [Malthouse 1991, Schirch 1982]
Natural substrates and products in Bos taurus: L-serine + tetrahydrofolate -> glycine + 5,10-methylenetetrahydrofolate + H2O (may play important role in central nervous system) [Schirch 1982]
Substrates and products in Bos taurus: L-serine + tetrahydrofolate -> glycine + 5,10-methylenetetrahydrofolate + H2O [Malthouse 1991, Schirch 1982]; alpha-methylserine + tetrahydrofolate -> D-alanine + 5,10-methylenetetrahydrofolate [Schirch 1982]; no: L-threonine [Schirch 1982]; no: D-serine [Schirch 1982]; enzyme transaminates D-alanine to pyruvate and pyridoxamine phosphate [Schirch 1982]
Cofactors in Bos taurus: pyridoxal 5'-phosphate [Malthouse 1991]; pyridoxal 5'-phosphate (requirement, 4 mol per mol enzyme) [Schirch 1982]; pyridoxal 5'-phosphate (mechanism, active-site structure) [Schirch 1982]; tetrahydrofolate (requirement with L-serine or L-2-methylserine as substrate) [Schirch 1982]; tetrahydrofolate (mechanism) [Schirch 1982]
Inhibitors (-) in Bos taurus: D-alanine [Schirch 1982]; D-beta-fluoroalanine [Schirch 1982]; D-cycloserine [Schirch 1982]; methyl methanethiosulfonate [Schirch 1982]; tetrahydrofolate derivatives [Schirch 1982]
KM in Bos taurus: pH-dependence of kinetic parameters [Schirch 1982]
Localisation in Bos taurus: cytoplasm [Schirch 1982]; mitochondrion (matrix) [Schirch 1982]
Subunits in Bos taurus: homotetramer (4 * 45000, SDS-PAGE) [Malthouse 1991]; homotetramer [Schirch 1982]
Molecular weight in Bos taurus: 45000 Da (4 * 45000, SDS-PAGE) [Malthouse 1991]

Protein in Methanocaldococcus jannaschii: studied in [Angelaccio 2003, Paiardini 2003]; glyA (Q58992) [Angelucci 2014]
Substrates and products in Methanocaldococcus jannaschii: tetrahydromethanopterin + L-Ser -> glycine + ? [Angelaccio 2003]; tetrahydropteroylglutamate + L-Ser -> glycine + ? [Angelaccio 2003]; L-Ser + tetrahydrofolate -> glycine + 5,10-methylenetetrahydrofolate + H2O [Paiardini 2003]; NADH + coenzyme Q10 -> ? [Angelucci 2014]
KM in Methanocaldococcus jannaschii: 0.1 mM for tetrahydromethanopterin (pH 7.4, 37°C) [Angelaccio 2003]; 0.8 mM for L-Ser (pH 7.4, 37°C) [Angelaccio 2003]
kcat in Methanocaldococcus jannaschii: 3.53 s-1 for L-Ser (pH 7.4, 37°C) [Angelaccio 2003]; 3.53 s-1 for tetrahydromethanopterin (pH 7.4, 37°C) [Angelaccio 2003]
Function in Methanocaldococcus jannaschii: metabolism (the enzyme plays an essential role in one-carbon unit metabolism) [Angelucci 2014]
Subunits in Methanocaldococcus jannaschii: dimer (2 * 48200, SDS-PAGE) [Angelaccio 2003]
Molecular weight in Methanocaldococcus jannaschii: 48200 Da (2 * 48200, SDS-PAGE) [Angelaccio 2003]; 98000 Da (gel filtration) [Angelaccio 2003]
Temperature optimum in Methanocaldococcus jannaschii: 80 °C (retroaldol cleavage of L-allo-threonine) [Angelaccio 2003]
Thermal stability in Methanocaldococcus jannaschii: thermophilic enzyme. Thermal stability of SHMT can be achieved mainly through three strategies: 1. increased number of charged residues at the protein surface, 2. increased hydrophobicity of the protein core, and 3. substitution of thermolabile residues exposed to the solvent [Paiardini 2003]; the crystal structure of archaeal serine hydroxymethyltransferase reveals idiosyncratic features likely required to withstand high temperatures [Angelucci 2014]
Stability in Methanocaldococcus jannaschii: above 6 M urea the dichrpoic activity is reduced significantly with a transition midpoint at 2.56 M. This process is completely reversible [Angelaccio 2003]
Crystal structure in Methanocaldococcus jannaschii: crystal structure of the apoenzyme and pyridoxal 5'-phosphate-bound holoenzyme at 2.83 and 3.0 A resolution, respectively. The crystal structure of archaeal serine hydroxymethyltransferase reveals idiosyncratic features likely required to withstand high temperatures [Angelucci 2014]
Cloning in Methanocaldococcus jannaschii: expression in Escherichia coli [Angelaccio 2003]
Purification in Methanocaldococcus jannaschii: recombinant enzyme [Angelaccio 2003]
Names used in Methanocaldococcus jannaschii: SHMT [Paiardini 2003, Angelucci 2014]; MJ1597 (locus name) [Angelucci 2014]; serine hydroxymethyltransferase [Angelucci 2014]

Protein in Pseudomonas plecoglossicida: L7Y8B0 (gene glyA) [Jiang 2013b]
Natural substrates and products in Pseudomonas plecoglossicida: 5,10-methylenetetrahydrofolate + glycine + H2O <=> tetrahydrofolate + L-serine [Jiang 2013b]; tetrahydrofolate + L-serine <=> 5,10-methylenetetrahydrofolate + glycine + H2O [Jiang 2013b]
Cofactors in Pseudomonas plecoglossicida: 5,10-methylenetetrahydrofolate [Jiang 2013b]; pyridoxal 5'-phosphate (dependent on) [Jiang 2013b]; tetrahydrofolate [Jiang 2013b]
Metals and ions in Pseudomonas plecoglossicida: K+, Na+, NH4+, Mg2+, Ca2+, Zn2+ and Pb2+ show no significant effect on enzyme activity [Jiang 2013b]
Inhibitors (-) in Pseudomonas plecoglossicida: Co2+ (strong inhibition at 1 mM) [Jiang 2013b]; CTAB [Jiang 2013b]; Cu2+ (strong inhibition at 1 mM) [Jiang 2013b]; Fe2+ (strong inhibition at 1 mM) [Jiang 2013b]; Hg2+ (strong inhibition at 1 mM) [Jiang 2013b]; Mn2+ (strong inhibition at 1 mM) [Jiang 2013b]; SDS [Jiang 2013b]
Subunits in Pseudomonas plecoglossicida: x * 44500, about, sequence calculation, x * 60000, recombinant GST-tagged enzyme, SDS-PAGE [Jiang 2013b]
Molecular weight in Pseudomonas plecoglossicida: 44500 Da (x * 44500, about, sequence calculation, x * 60000, recombinant GST-tagged enzyme, SDS-PAGE) [Jiang 2013b]; 60000 Da (x * 44500, about, sequence calculation, x * 60000, recombinant GST-tagged enzyme, SDS-PAGE) [Jiang 2013b]
pH optimum in Pseudomonas plecoglossicida: 8 [Jiang 2013b]
pH range in Pseudomonas plecoglossicida: 5.8-9 (almost inactive at pH 5.8, less than 10% of maximal activity at pH 6.0, maximal activity at pH 8.0, 80% of maximal activity at pH 7.5 and pH 8.5, inactive at pH 9.5) [Jiang 2013b]
Temperature optimum in Pseudomonas plecoglossicida: 40 °C [Jiang 2013b]
Temperature range in Pseudomonas plecoglossicida: 5-45 °C (60% of maximal activity at 30°C and 45°C, rapid loss of activity above) [Jiang 2013b]
Cloning in Pseudomonas plecoglossicida: gene glyA, DNA and amino acid sequence determination and analysis, phylogenetic tree, subcloning in Escherichia coli strain DH5alpha, recombinant expression of GST-tagged enzyme in Escherichia coli strain BL21 (DE3) [Jiang 2013b]
Names used in Pseudomonas plecoglossicida: serine hydroxymethyltransferase [Jiang 2013b]; SHMT [Jiang 2013b]

Protein in Mus musculus: studied in [Strong 1990, Siglioccolo 2010, MacFarlane 2008]
Reaction and mechanism in Mus musculus: 5,10-methylenetetrahydrofolate + glycine + H2O = tetrahydrofolate + L-serine (mechanism) [Strong 1990]
Natural substrates and products in Mus musculus: L-serine + tetrahydrofolate -> glycine + 5,10-methylenetetrahydrofolate + H2O (main glycine source for purine biosynthetic pathway in ureide biogenesis) [Strong 1990]; L-serine + tetrahydrofolate -> glycine + 5,10-methylenetetrahydrofolate + H2O (key enzyme of serine pathway for assimilation of C1-compounds) [Strong 1990]
Substrates and products in Mus musculus: L-serine + tetrahydrofolate -> glycine + 5,10-methylenetetrahydrofolate + H2O [Strong 1990]; L-serine + tetrahydrofolate <=> glycine + 5,10-methylenetetrahydrofolate + H2O [MacFarlane 2008]
Inhibitors (-) in Mus musculus: L-serine [Strong 1990]; tetrahydrofolate derivatives [Strong 1990]
KM in Mus musculus: 0.15-0.9 mM for L-serine [Strong 1990]
Specific activity in Mus musculus: 9.7 µmol/min/mg [Strong 1990]
Function in Mus musculus: malfunction (Shmt1 null mice are fertile and do not demonstrate maternal lethality) [MacFarlane 2008]; metabolism (the enzyme regulates the partitioning of 5,10-methylenetetrahydrofolate between the thymidylate and homocysteine remethylation pathways, mitochondrial SHMT-derived one-carbon units are essential for folate-mediated one-carbon metabolism in the cytoplasm) [MacFarlane 2008]; physiological function (cytoplasmic serine hydroxymethyltransferase regulates the metabolic partitioning of methylenetetrahydrofolate but is not essential in mice) [MacFarlane 2008]
Localisation in Mus musculus: cytoplasm [Strong 1990, MacFarlane 2008]; mitochondrion [Strong 1990]
Source tissue in Mus musculus: L-1210 cell (transformed cells) [Strong 1990]; embryonic stem cell [MacFarlane 2008]; MEF cell [MacFarlane 2008]
Subunits in Mus musculus: homotetramer (4 * 56000, SDS-PAGE) [Strong 1990]
Molecular weight in Mus musculus: 56000 Da (4 * 56000, SDS-PAGE) [Strong 1990]; 215000 Da (HPLC gel filtration) [Strong 1990]
Names used in Mus musculus: serine hydroxymethyltransferase [Siglioccolo 2010, MacFarlane 2008]; SHMT [Siglioccolo 2010, MacFarlane 2008]

Protein in Arthrobacter sp.: gene glyA [Huang 2015]
Natural substrates and products in Arthrobacter sp.: 5,10-methylenetetrahydrofolate + glycine + H2O <=> tetrahydrofolate + L-serine [Huang 2015]; tetrahydrofolate + L-serine <=> 5,10-methylenetetrahydrofolate + glycine + H2O [Huang 2015]
Metals and ions in Arthrobacter sp.: Ca2+ (activates slightly) [Huang 2015]; EDTA (activates slightly) [Huang 2015]; Mg2+ (activates slightly) [Huang 2015]; K+, Na+ and NH4+ show no appreciable impact on the SHMT activity [Huang 2015]; Pb2+ (activates slightly) [Huang 2015]
Inhibitors (-) in Arthrobacter sp.: Co2+ (strong inhibition at 1 mM) [Huang 2015]; CTAB [Huang 2015]; Cu2+ (strong inhibition at 1 mM) [Huang 2015]; Fe2+ (strong inhibition at 1 mM) [Huang 2015]; Hg2+ (strong inhibition at 1 mM) [Huang 2015]; Mn2+ (strong inhibition at 1 mM) [Huang 2015]; SDS [Huang 2015]
Function in Arthrobacter sp.: evolution (the enzyme belongs to the alpha-family of fold type I, and pyridoxal 5'-phosphate-dependent enzymes) [Huang 2015]; physiological function (SHMT plays an important role in the assimilation of C1 compounds, yielding the main L-serine intermediate) [Huang 2015]
pH optimum in Arthrobacter sp.: 7.8 [Huang 2015]
Temperature optimum in Arthrobacter sp.: 45 °C [Huang 2015]
Cloning in Arthrobacter sp.: gene glyA, DNA and amino acid sequence determination and analysis, thermal asymmetric interlaced PCR, TAIL-PCR, sequence comparisons and phylogenetic analysis, recombinant expression of GST-tagged enzyme in Escherichia coli strain BL21(DE3) [Huang 2015]
Names used in Arthrobacter sp.: serine hydroxymethyltransferase [Huang 2015]; SHMT [Huang 2015]

References:
[Strong 1990] Strong, W.B.; Tendler, S.J.; Seither, R.L.; Goldman, I.D.; Schirch, V. Purification and properties of serine hydroxymethyltransferase and C1-tetrahydrofolate synthase from L1210 cells (1990), J. Biol. Chem., 265, 12149-12155.
[Malthouse 1991] Malthouse, J.P.G.; Milne, J.J.; Gariani, L.S. A comparative study of the kinetics and stereochemistry of the serine hydroxymethyltransferase- and tryptophan synthase-catalysed exchange of the pro-2R and pro-2S protons of glycine (1991), Biochem. J., 274, 807-812.
[Schirch 1982] Schirch, L. Serine hydroxymethyltransferase (1982), Adv. Enzymol. Relat. Areas Mol. Biol., 53, 83-112.
[Ogawa 2000] Ogawa, H.; Gomi, T.; Fujioka, M. Serine hydroxymethyltransferase and threonine aldolase: are they identical? (2000), Int. J. Biochem. Cell Biol., 32, 289-301.
[Angelaccio 2003] Angelaccio, S.; Chiaraluce, R.; Consalvi, V.; Buchenau, B.; Giangiacomo, L.; Bossa, F.; Contestabile, R. Catalytic and thermodynamic properties of tetrahydromethanopterin-dependent serine hydroxymethyltransferase from Methanococcus jannaschii (2003), J. Biol. Chem., 278, 41789-41797.
[Bhatt 2004] Bhatt, A.N.; Khan, M.Y.; Bhakuni, V. The C-terminal domain of dimeric serine hydroxymethyltransferase plays a key role in stabilization of the quaternary structure and cooperative unfolding of protein: domain swapping studies with enzymes having high sequence identity (2004), Protein Sci., 13, 2184-2195.
[Paiardini 2003] Paiardini, A.; Gianese, G.; Bossa, F.; Pascarella, S. Structural plasticity of thermophilic serine hydroxymethyltransferases (2003), Proteins, 50, 122-134.
[Siglioccolo 2010] Siglioccolo, A.; Bossa, F.; Pascarella, S. Structural adaptation of serine hydroxymethyltransferase to low temperatures (2010), Int. J. Biol. Macromol., 46, 37-46.
[Bhatt 2008] Bhatt, A.N.; Bhakuni, V. Characterization of pyridoxal 5'-phosphate-binding domain and folding intermediate of Bacillus subtilis serine hydroxymethyltransferase: an autonomous folding domain (2008), J. Biochem., 144, 295-303.
[MacFarlane 2008] MacFarlane, A.J.; Liu, X.; Perry, C.A.; Flodby, P.; Allen, R.H.; Stabler, S.P.; Stover, P.J. Cytoplasmic serine hydroxymethyltransferase regulates the metabolic partitioning of methylenetetrahydrofolate but is not essential in mice (2008), J. Biol. Chem., 283, 25846-25853.
[Bhatt 2010] Bhatt, A.N.; Bhakuni, V.; Kumar, A.; Khan, M.Y.; Siddiqi, M.I. Alkaline pH-dependent differential unfolding characteristics of mesophilic and thermophilic homologs of dimeric serine hydroxymethyltransferase (2010), Biochim. Biophys. Acta, 1804, 1294-1300.
[Florio 2011] Florio, R.; di Salvo, M.L.; Vivoli, M.; Contestabile, R. Serine hydroxymethyltransferase: a model enzyme for mechanistic, structural, and evolutionary studies (2011), Biochim. Biophys. Acta, 1814, 1489-1496.
[Buchenau 2004] Buchenau, B.; Thauer, R.K. Tetrahydrofolate-specific enzymes in Methanosarcina barkeri and growth dependence of this methanogenic archaeon on folic acid or p-aminobenzoic acid (2004), Arch. Microbiol., 182, 313-325.
[Lin 1998] Lin, Z.; Sparling, R. Investigation of serine hydroxymethyltransferase in methanogens (1998), Can. J. Microbiol., 44, 652-656.
[Angelucci 2014] Angelucci, F.; Morea, V.; Angelaccio, S.; Saccoccia, F.; Contestabile, R.; Ilari, A. The crystal structure of archaeal serine hydroxymethyltransferase reveals idiosyncratic features likely required to withstand high temperatures (2014), Proteins, 82, 3437-3449.
[Huang 2015] Huang, J.; Chen, L.; Hu, N.; Jiang, W.; Wu, G.; Liu, Z. Characterization of a novel serine hydroxymethyltransferase isolated from marine bacterium Arthrobacter sp. and its application on L-serine production (2015), Ann. Microbiol., 65, 1689-1698.
[Jiang 2013b] Jiang, W.; Xia, B.; Huang, J.; Liu, Z. Characterization of a serine hydroxymethyltransferase for L-serine enzymatic production from Pseudomonas plecoglossicida (2013), World J. Microbiol. Biotechnol., 29, 2067-2076.
[Kumar 2018] Kumar, A.; Wu, G.; Wu, Z.; Kumar, N.; Liu, Z. Improved catalytic properties of a serine hydroxymethyl transferase from Idiomarina loihiensis by site directed mutagenesis (2018), Int. J. Biol. Macromol., 117, 1216-1223 .
[Maruf 2023] Maruf, I.F.; Restiawaty, E.; Syihab, S.F.; Honda, K.; Akhmaloka, K. Characterization of thermostable serine hydroxymethyltransferase for beta-hydroxy amino acids synthesis (2023), Amino Acids, 55, 75-88.